Type: protein
Organism: Homo sapiens

Targets:
- [this protein] up-regulates Pluripotency (phenotype) (indirect). PMID 25126380, PMID 16153702
- [this protein] up-regulates the quantity of RARG (indirect). PMID 27499297
- [this protein] is a component of SOX17/[this protein] (complex). PMID 23474895
- [this protein] is a component of SOX2/[this protein] (complex). PMID 7590241
- [this protein] increases the expression of DNMT1 by transcriptional regulation. PMID 22795133
- [this protein] increases the expression of DPPA4 by transcriptional regulation (indirect). PMID 17068183
- [this protein] increases the expression of LEFTY1 by transcriptional regulation (indirect). PMID 17068183
- [this protein] increases the expression of LEFTY2 by transcriptional regulation (indirect). PMID 17068183
- [this protein] increases the expression of NANOG by transcriptional regulation (indirect). PMID 17068183
- [this protein] increases the expression of SOX2 by transcriptional regulation (indirect). PMID 17068183
- [this protein] increases the expression of TDGF1 by transcriptional regulation (indirect). PMID 17068183
- [this protein] increases the expression of THY1 by transcriptional regulation (indirect). PMID 17068183
- [this protein] increases the expression of ZFP42 by transcriptional regulation (indirect). PMID 17068183
- [this protein] represses the expression of AKT (protein family) by transcriptional regulation. PMID 23041284
- [this protein] represses the expression of AKT1 by transcriptional regulation. PMID 23041284
- [this protein] represses the expression of BMP4 by transcriptional regulation (indirect). PMID 17068183
- [this protein] represses the expression of CDKN1A by transcriptional regulation (indirect). PMID 19968627
- [this protein] represses the expression of CDX2 by transcriptional regulation (indirect). PMID 17068183
- [this protein] represses the expression of DKK1 by transcriptional regulation (indirect). PMID 17068183
- [this protein] represses the expression of DLX5 by transcriptional regulation (indirect). PMID 17068183
- [this protein] represses the expression of EOMES by transcriptional regulation (indirect). PMID 17068183
- [this protein] represses the expression of FOXA2 by transcriptional regulation (indirect). PMID 22795133
- [this protein] represses the expression of GATA4 by transcriptional regulation (indirect). PMID 22795133
- [this protein] represses the expression of GATA6 by transcriptional regulation (indirect). PMID 22795133
- [this protein] represses the expression of HLX by transcriptional regulation (indirect). PMID 17068183
- [this protein] represses the expression of ID2 by transcriptional regulation (indirect). PMID 17068183
- [this protein] represses the expression of PAX6 by transcriptional regulation (indirect). PMID 22795133
- [this protein] represses the expression of SOX17 by transcriptional regulation (indirect). PMID 22795133
- [this protein] represses the expression of TBX18 by transcriptional regulation (indirect). PMID 17068183
- [this protein] represses the expression of TBXT by transcriptional regulation (indirect). PMID 17068183

Regulator: POU5F1
Identifier: Q01860
Protein name: POU domain, class 5, transcription factor 1